A biochemical reaction

[Equation]
N-Acetyl-D-glucosamine 6-phosphate + H2O <=> D-Glucosamine 6-phosphate + Acetate

[Compounds]
* H2O (C00001, H2O)
* Acetate (C00033, C2H4O2)
* D-Glucosamine 6-phosphate (C00352, C6H14NO8P)
* N-Acetyl-D-glucosamine 6-phosphate (C00357, C8H16NO9P)

[Substrate-product pairs]
* D-Glucosamine 6-phosphate / N-Acetyl-D-glucosamine 6-phosphate (RC00166)
* Acetate / N-Acetyl-D-glucosamine 6-phosphate (RC00300)

[Pathways]
* Amino sugar and nucleotide sugar metabolism (map00520)
* Metabolic pathways (map01100)

This reaction is N-Acetyl-D-glucosamine-6-phosphate amidohydrolase.
KEGG reaction R02059

[Enzymes]
* N-acetylglucosamine-6-phosphate deacetylase (EC 3.5.1.25)

[Orthologs]
* N-acetylglucosamine-6-phosphate deacetylase (nagA, AMDHD2, K01443): human AMDHD2; E. coli nagA

[Cross-references]
* RHEA: 22939
